Pseudomonas phage HNH endonuclease
KEGG ortholog K27565

Functional classification
  KEGG Orthology (KO) > Not Included in Pathway or Brite > Unclassified: genetic information processing > Viral proteins
